NEK7 (NIMA related kinase 7)
Homo sapiens, iPTMnet

Substrates (phosphorylation sites) (4):
- EML4 (EMAP like 4): S134 (UniProt); S146 (UniProt); S981 (UniProt); T609 (UniProt); PMID 31409757, 18669648
- TERF1 (telomeric repeat binding factor 1): S114 (RLIMS-P); PMID 28216227
- RPS6KB1 (ribosomal protein S6 kinase B1): T412 (neXtProt); T412 (UniProt); PMID 11516946, 12589797, 29236692
- KIF14 (kinesin family member 14): S1217 (SIGNOR); S1219 (SIGNOR); S1220 (SIGNOR); S56 (SIGNOR); S607 (SIGNOR); PMID 28630147
